Kinetic measurements of one enzymatic reaction
Trypanosoma cruzi: cruzipain (EC 3.4.22.51).
  - forward direction; rate law Michaelis-Menten; recombinant; pH 6.5, 30 °C; kcat 12.5 s^-1, kcat/Km(2-Aminobenzoyl-KLRFSRQ-N-(2,4-dinitrophenyl)ethylenediamine) 2.717e+06 M^-1 s^-1, Km(2-Aminobenzoyl-KLRFSRQ-N-(2,4-dinitrophenyl)ethylenediamine) 4.6e-06 M

Reaction: H2O + 2-Aminobenzoyl-KLRFSRQ-N-(2,4-dinitrophenyl)ethylenediamine <-> 2-Aminobenzoyl-KLR + FSRQ-N-(2,4-dinitrophenyl)ethylenediamine (SABIO-RK)